Exoc7 (MGI:MGI:1859270)
Organism: Mus musculus
Type: Gene Ontology causal activity model

Annotated activities:
- Exoc7 has protein binding; input Rala [physical interaction: PMID 21148297]
- Exoc7 has protein binding; input Ncam1 [physical interaction: PMID 21389209]
Other statements:
- Exoc7 (located in growth cone membrane (part of CNS neuron (sensu Vertebrata))) [direct assay: PMID 21389209]